Organism: Escherichia coli O8 (strain IAI1)

Sub-pathway: alpha-ribazole from 5,6-dimethylbenzimidazole
Step 1 of 2: Nicotinate-nucleotide--dimethylbenzimidazole phosphoribosyltransferase, gene cobT (ECIAI1_2072), UniProt B7M3C7, EC 2.4.2.21
  5,6-dimethylbenzimidazole + nicotinate beta-D-ribonucleotide = alpha-ribazole 5'-phosphate + nicotinate + H(+) [RHEA:11196]
  Function: Catalyzes the synthesis of alpha-ribazole-5'-phosphate from nicotinate mononucleotide (NAMN) and 5,6-dimethylbenzimidazole (DMB).
  Evidence for the pathway: by sequence model

Pathway: alpha-ribazole biosynthesis (nucleoside biosynthesis) in Escherichia coli O8 (strain IAI1).
